Enzyme: CK2
Species: Oryza sativa subsp. indica
Database: iPTMnet
Note: the organism is that of the substrates

Substrates (phosphorylation sites) (1):
- NAP1;3: S297 (UniProt); PMID 15980199
